MNXR136556: Aromatic amino acid aminotransferase tyrosine

Reaction: 3-(4-hydroxyphenyl)pyruvate (MNXM153) + L-tryptophan (MNXM741553) = indole-3-pyruvate (MNXM315) + L-tyrosine (MNXM76)
Mass and charge balanced.
Compounds:
- 3-(4-hydroxyphenyl)pyruvate (MNXM153; chebi:36242), C9H7O4, charge -1, SMILES O=C([O-])C(=O)CC1=CC=C(O)C=C1
- L-tryptophan (MNXM741553; chebi:57912), C11H12N2O2, charge 0, SMILES [NH3+][C@@H](CC1=CNC2=C1C=CC=C2)C(=O)[O-]
- indole-3-pyruvate (MNXM315; chebi:17640), C11H8NO3, charge -1, SMILES O=C([O-])C(=O)CC1=CNC2=C1C=CC=C2
- L-tyrosine (MNXM76; chebi:58315), C9H11NO3, charge 0, SMILES [NH3+][C@@H](CC1=CC=C(O)C=C1)C(=O)[O-]

The same reaction in each source database:
- BiGG aratyr4 (Aromatic amino acid aminotransferase tyrosine): 3-(4-Hydroxyphenyl)pyruvate + L-Tryptophan = L-Tyrosine + Indolepyruvate C11H8NO3
- ModelSEED rxn11205 (Aminotransferase; rll_29): L-Tryptophan + p-hydroxyphenylpyruvate = L-Tyrosine + Indolepyruvate
